SPY, putative UDP-N-acetylglucosamine--peptide N-acetylglucosaminyltransferase SPINDLY (Arabidopsis thaliana)
============================================================

Lipid-related gene in the LIPID MAPS Proteome Database (LMP011065). Gene ID 820327. UniProt F4J7C7, W8QNP6.

Synonyms: SPINDLY; SPY
Summary: Encodes a N-acetyl glucosamine transferase that may glycosylate other molecules involved in GA signaling. Contains a tetratricopeptide repeat region, and a novel carboxy-terminal region. SPY acts as both a repressor of GA responses and as a positive regulation of cytokinin signalling. SPY may be involved in reducing ROS accumulation in response to stress.
GO function: transferase activity, transferring glycosyl groups (IEA)
Domains: O-GlcNAc transferase, C-terminal; Tetratricopeptide TPR1; Tetratricopeptide repeat; Tetratricopeptide repeat-containing domain; Tetratricopeptide-like helical domain